Wnt/Beta-catenin signaling pathway processes and associated ubiquitination
Ubiquitination in hepatocellular carcinoma immunity. Jianan Zhao, et al. J Transl Med. 2025;23(NA). PMC12102898, F2

Wnt/β-catenin signaling pathway processes and associated ubiquitination. Under normal conditions (Wnt Off), β-catenin binds to the degradation complex and is phosphorylated, subsequently recognized by E3 ubiquitin ligase (β-TrCP) and undergo ubiquitination and degragdation. The Wnt/β-catenin signaling pathway is initiated by binding of Wnt ligand protein to transmembrane protein FZD receptor (Wnt On), Dvl protein will be recruited to the cell membrane to bind FZD, and then Dvl protein interacts with Axin to recruit a protein complex composed of Axin, GSK-3β and APC. This progress allows the β-catenin protein to enter the cell and direct downstream gene transcription. Most E3 ubiquitin ligases protect against Wnt signaling pathway transduction and eventual oncogene transcription through ubiquitining and degrading related proteins, but are underexpressed in HCC

Text mining of the figure suggests these Homo sapiens genes: APC, AXIN1, TRIM65, RNF43, RNF146, CTNNB1, PRICKLE1
